ATF4 (activating transcription factor 4 (tax-responsive enhancer element B67))
Signalling relations curated in SPIKE. Organism: Homo sapiens.

- Upstream: EIF2AK3 activates (+) ATF4 by indirect. Translational regulation by e2f alph sununit phosphrylation, that is in the oposite direction of the general inhibition of translation caused by this specific phosphorylation. [Hamanaka 2009, PMID 19029953] [Klann 2004, PMID 15550948]
- Upstream: EIF2A activates (+) ATF4 [Malhi 2008, PMID 18471544]
- Downstream: ATF4 activates (+) FUS by transcription regulation [Malhi 2008, PMID 18471544]
- Interacts with: TREX2 (IP) [PMID 16189514]; CEBPG (IP) [PMID 16189514]; BATF (IP) [PMID 16189514]; FOSL1 [PMID 1827203]; DDIT3 (IP) [PMID 16189514]; LDOC1 (IP) [PMID 16189514]; JUN (Y2H) [PMID 20936779]; POLR2C (IP) [PMID 12860379, 16189514]; GPS2 (IP) [PMID 16189514]; HLF (IP) [PMID 16189514]; GTF2F2 (IP) [PMID 16189514]; CREBZF (IP) [PMID 16343488]; DISC1 (Y2H) [PMID 17145710]; TRIB3 (Y2H) [PMID 17145710]; ATF4 [PMID 16343488]; ATF4 [PMID 16343488]; NFE2L2 (IP) [PMID 16189514]; NFE2L1 (IP) [PMID 16189514]; GABBR2 (IP) [PMID 16189514]; FOS (IP) [PMID 16189514]; TTR (IP) [PMID 16189514]; PTCD3 (Y2H) [PMID 16189514, 17145710]; ATF3 (IP) [PMID 16189514]